Gene list: GLYCOSYLTRANSFERASE_GENE_FAMILIES_GLYCOSYLTRANSFERASE_FAMILY-_31
Species: Arabidopsis thaliana
Database: PlantGSEA
Description: Glycosyltransferase Gene Families ,Glycosyltransferase Family- 31
Collection: TAIR Gene Family

Genes (30):
AT2G37730, AT4G32110, AT1G01570, AT5G41460, AT1G77810, AT4G11350, AT4G26940, AT1G74800, AT4G23490, AT3G11420, AT1G05280, AT3G06440, AT5G57500, AT2G25300, AT5G53340, AT3G14960, AT1G33250, AT2G26100, AT1G27120, AT1G07850, AT4G00300, AT1G32930, AT4G21060, AT4G15240, GALT1,
AT1G33430, AT1G53290, AT1G05170, AT1G11730, AT2G32430
